Kinetic measurements of one enzymatic reaction
Mus musculus: enzyme, Slc16a1 (P53986). Source: The kinetics, substrate and inhibitor specificity of the lactate transporter of Ehrlich-Lettre tumour cells studied with the intracellular pH indicator BCECF (PMID 7818477).
  - forward direction; tissue Ehrlich ascites tumor cell; pH 7.4, 25 °C; Km(Chloroacetic acid) 0.00072 ± 7e-05 M, concentration(Chloroacetic acid) 0.0005 to 0.01 M, Vmax 0.00025 ± 2.05e-05 M s^-1, rate const. 0.007117 ± 0.0002667 s^-1
Rattus norvegicus: enzyme, Slc16a1 (P53987). Source: The kinetics, substrate, and inhibitor specificity of the monocarboxylate (lactate) transporter of rat liver cells determined using the fluorescent intracellular pH indicator, 2',7'-bis(carboxyethyl)-5(6)-carboxyfluorescein (PMID 8557697).
  - forward direction; tissue hepatocyte; rate law Michaelis-Menten; pH 7.4, 25 °C; Km(Chloroacetic acid) 0.00046 ± 3e-05 M, Vmax 0.0002383 ± 1.5e-05 M s^-1

Reaction: Chloroacetic acid <-> Chloroacetic acid (SABIO-RK)